L-methionine biosynthesis via de novo pathway in Brucella melitensis biotype 1 (strain ATCC 23456 / CCUG 17765 / NCTC 10094 / 16M)

Class: Amino-acid biosynthesis

Sub-pathway: O-acetyl-L-homoserine from L-homoserine
Step 1 of 1: Homoserine O-acetyltransferase, gene metAA (BMEII0781), UniProt Q8YBV5, EC 2.3.1.31
  L-homoserine + acetyl-CoA = O-acetyl-L-homoserine + CoA [RHEA:13701]
  Location: Cytoplasm
  Function: Transfers an acetyl group from acetyl-CoA to L-homoserine, forming acetyl-L-homoserine.
  Evidence for the pathway: by sequence model
